Thermodynamics of the reactions of glucose oxidase (EC 1.1.3.4), NIST TECRDB

β-D-glucose(aq) + O2(aq) = D-glucono-1,5-lactone(aq) + H2O2(aq)
  Bohmhammel K.; H|ttl R.; Pritzkat K.; Wolf G.; Thermochim. Acta; 217 1 (1993). Method: calorimetry. Buffer: phosphate (0.1 mol dm-3).
  - ΔH -125 kJ/mol, T 298.15 K, pH 6.86
β-D-glucose(aq) + O2(aq) = D-glucono-1,5-lactone(aq) + H2O2(aq)
  H|ttl R.; Bohmhammel K.; Pritzkat K.; Wolf G.; Thermochim. Acta; 229 205 (1993). Method: calorimetry. Buffer: phosphate.
  - ΔH -125 kJ/mol, T 298.15 K, pH 6.86